EC 1.14.13.153: (+)-sabinene 3-hydroxylase

Class: Oxidoreductases (EC 1.-.-.-) > Acting on paired donors, with incorporation or reduction of molecular oxygen. The oxygen incorporated need not be derived from O2 (EC 1.14.-.-) > With NADH or NADPH as one donor, and incorporation of one atom of oxygen (EC 1.14.13.-)
Reaction catalysed:
- (1R,5R)-sabinene + NADPH + O2 + H(+) = (1S,3R,5S)-sabinol + NADP(+) + H2O
Rhea reactions: (1R,5R)-sabinene + NADPH + O2 + H(+) = (1S,3R,5S)-sabinol + NADP(+) + H2O (RHEA:32499)
Comments:
- The enzyme has been characterized from Salvia officinalis (sage).
